Prey sensing and response in a nematode-trapping fungus is governed by the MAPK pheromone response pathway
Prey sensing and response in a nematode-trapping fungus is governed by the MAPK pheromone response pathway. Sheng-An Chen, et al. Genetics. 2021 Feb;217(2):iyaa008. PMC8045724, F5

The pheromone-response MAPK pathway is essential for trap morphogenesis in the nematode-trapping fungus A. oligospora. Different roles of Fus3/Kss1 MAPK signaling cascades in A. oligospora and other Ascomycetes. In A. oligospora, nematode-derived cues activate the Fus3 MAPK signaling cascade to turn on the trap morphogenesis via the conserved downstream transcription factor Ste12. The Fus3 MAPK signaling also regulates vegetative growth and conidiation in A. oligospora.

Candidate Homo sapiens genes, from OCR of the figure and alias matching: MAP2K2, MAPK1, MAPK3, MAPK11, MAPK12, MAPK13, MAPK14, MAPK8, MAPK9, MAPK10, ACP5, CD40LG, TRAF2, TRRAP, TDRD7, SCYL1
